Pentose phosphate cycle

Organism: Neospora caninum Liverpool
Source: Library of Apicomplexan Metabolic Pathways (LAMP)

Pentose phosphate cycle, also called as phosphogluconate pathway and hexose monophosphate shunt is important for Neospora caninum and organisms in general for three functions.
- To recycle the reducing equivalents such as NADPH for other reductive metabolic pathways (e.g. fatty acid biosynthesis, isoprenoids biosynthesis, nitrogen metabolism, shikimate biosynthesis etc).
- To produce ribose-5-phosphate for synthesis of PRPP, an essential substrate in pyrimidine biosynthesis.
- To synthesise erythrose-4-phosphate an essential substrate in shikimate biosynthesis. The end product of this pathway, chorismate is important for folate biosynthesis. It is also important for the biosynthesis of aromatic amino acids, a capability which is absent in all apicomplexans.
The pathway can be divided into two phases, oxidative phase and non-oxidative phase. The first three enzymes of the pathway form the oxidative phase, where NADPH is generated and ribulose-5-phosphate is produced. All the downstream enzymes form part of second non-oxidative phase, where ribose-5-phpshate and ultimately PRPP and erythrose-4-phosphate are generated. Pentose phosphate cycle is present in Plasmodium falciparum, Toxoplasma gondii and N. caninum. The pathway here is same as the pathway for T. gondii.

Sources and fates of metabolites:
- substrate D-Glucose-6P, from Glycolysis
- product D-Erythrose-4P, used in Shikimate biosynthesis
- substrate D-Glyceraldehyde-3P, from Glycolysis
- product D-Glyceraldehyde-3P, used in Glycolysis
- substrate D-Fructose-6P, from Glycolysis
- product D-Fructose-6P, used in Glycolysis
- substrate D-Ribose-1P, from Purine metabolism
- product PRPP, used in Purine metabolism, Pyrimidine metabolism, Nicotinate and nicotinamide metabolism

Enzymes:
- 6-phosphogluconate dehydrogenase; EC Number: 1.1.1.44; Gene id: NCLIV_017630
- 6-phosphogluconate dehydrogenase; EC Number: 1.1.1.44; Gene id: NCLIV_060600
- Glucose-6P dehydrogenase; EC Number: 1.1.1.49; Gene id: NCLIV_000940
- Glucose-6P dehydrogenase; EC Number: 1.1.1.49; Gene id: NCLIV_068740
- Bifunctional glucose-6P dehydrogenase/6-phosphoglucolactonase; EC Number: 1.1.1.49; 3.1.1.31; Gene id: NCLIV_067180
- Transketolase; EC Number: 2.2.1.1; Gene id: NCLIV_011210
- Transaldolase; EC Number: 2.2.1.2; Gene id: NCLIV_030290
- Ribokinase; EC Number: 2.7.1.15; Gene id: NCLIV_001280
- Ribosephosphate pyrophosphokinase; EC Number: 2.7.6.1; Gene id: NCLIV_012230
- Ribosephosphate pyrophosphokinase; EC Number: 2.7.6.1; Gene id: NCLIV_015140
- ADP-ribose diphosphatase; EC Number: 3.6.1.13; Gene id: NCLIV_023800
- Deoxyribose-phosphate aldolase; EC Number: 4.1.2.4; Gene id: NCLIV_010810
- Deoxyribose-phosphate aldolase; EC Number: 4.1.2.4; Gene id: NCLIV_036120
- Ribulose-phosphate 3-epimerase; EC Number: 5.1.3.1; Gene id: NCLIV_065340
- Ribosephosphate isomerase; EC Number: 5.3.1.6; Gene id: NCLIV_015970
- Phosphoglucomutase; EC Number: 5.4.2.2; Gene id: NCLIV_010960
- Phosphoglucomutase; EC Number: 5.4.2.2; Gene id: NCLIV_014450
